ABC-type antigen peptide transporter
Rhea reaction RHEA:65972

Enzyme classification: EC 7.4.2.14, ABC-type antigen peptide transporter
Equation: a peptide antigen(in) + ATP + H2O = a peptide antigen(out) + ADP + phosphate + H(+)
Left side:
- a peptide antigen (inside): POLYMER:16941; formula C2H4NO2R(C2H2NOR)n, charge (0)(0)n; polymer of CHEBI:166823
- ATP [ATP(4−)]: CHEBI:30616; formula C10H12N5O13P3, charge -4; SMILES Nc1ncnc2c1ncn2[C@@H]1O[C@H](COP(=O)([O-])OP(=O)([O-])OP(=O)([O-])[O-])[C@@H](O)[C@H]1O
- H2O [water]: CHEBI:15377; formula H2O, charge 0; SMILES O
Right side:
- a peptide antigen (outside): POLYMER:16941; formula C2H4NO2R(C2H2NOR)n, charge (0)(0)n; polymer of CHEBI:166823
- ADP [ADP(3−)]: CHEBI:456216; formula C10H12N5O10P2, charge -3; SMILES Nc1ncnc2c1ncn2[C@@H]1O[C@H](COP(=O)([O-])OP(=O)([O-])[O-])[C@@H](O)[C@H]1O
- phosphate [hydrogenphosphate]: CHEBI:43474; formula HO4P, charge -2; SMILES O=P([O-])([O-])O
- H(+) [hydron]: CHEBI:15378; formula H, charge 1; SMILES [H+]
Status: approved, transport across a membrane, chemically balanced.
Gene Ontology function: GO:0015433 ABC-type peptide antigen transporter activity
Cross-references: MetaCyc 3.6.3.43-RXN

Enzymes curated in Swiss-Prot (7 proteins, 4 organisms):
- Homo sapiens (Human): TAP1, Antigen peptide transporter 1 (Q03518; physiological direction left-to-right; experimental; PMID:11274390, PMID:25377891, PMID:25656091); TAP2, Antigen peptide transporter 2 (Q03519; physiological direction left-to-right; experimental; PMID:11274390, PMID:25377891, PMID:25656091)
- Gorilla gorilla gorilla (Western lowland gorilla): TAP1, Antigen peptide transporter 1 (Q28433; physiological direction left-to-right; by similarity)
- Mus musculus (Mouse): Tap1, Antigen peptide transporter 1 (P21958; physiological direction left-to-right; by similarity); Tap2, Antigen peptide transporter 2 (P36371; physiological direction left-to-right; by similarity)
- Rattus norvegicus (Rat): Tap1, Antigen peptide transporter 1 (P36370; physiological direction left-to-right; curator inference; PMID:17018292); Tap2, Antigen peptide transporter 2 (P36372; physiological direction left-to-right; curator inference; PMID:17018292)

Literature: PMID:11274390, PMID:25656091
